10-hydroxydecanoic acid
Homo sapiens, Comparative Toxicogenomics Database, MeSH C000621793

Effects on cell and tissue processes:
- [perfluorooctanoic acid affects fatty acid metabolic process] which results in increased abundance of 10-hydroxydecanoic acid, in Neurons, Cell Line, Tumor (PMID 34029635)
